D-carnitine degradation II (MetaCyc pathway)

6 reactions in ModelSEED biochemistry, ordered through shared intermediates.

1. D-Carnitine <=> Carnitine
  CARNRACE-RXN.c, rxn19262; EC 5.-.-.-, 5.1.2.M1; dG'0 0.6 +/- 0.7 kcal/mol (eQuilibrator)
2. NAD + Carnitine <=> NADH + H+ + 3-Dehydrocarnitine
  Carnitine:NAD+ 3-oxidoreductase, rxn01725; EC 1.1.1.108; dG'0 4.0 +/- 1.4 kcal/mol (openTECR)
3. H+ + 3-Dehydrocarnitine => CO2 + trimethylaminoacetone
  RXN-5881.c, rxn24120
4. 3 H2O + trimethylaminoacetone => CO2 + 9 H+ + BET
  RXN-5882.c, rxn24121
5. NADH + H+ => NAD + Carnitine
  unnamed reaction, rxn42758; EC 1.1.1.108
6. H2O + 2 NAD + O2 + trimethylaminoacetone => 2 NADH + CO2 + 3 H+ + BET
  unnamed reaction, rxn45329

Classes: Carnitine Degradation; Amine and Polyamine Degradation; Degradation/Utilization/Assimilation

Contains: L-carnitine degradation II